Molecular Revolution in the Treatment of Hemophilia
A Molecular Revolution in the Treatment of Hemophilia. John S.S. Butterfield, et al. Mol Ther. 2020 Apr 8;28(4):997-1015. PMC7132613, F1

AAV Gene Therapy(A) Plasmid/HEK293 mammalian cell rAAV production: HEK293 cells are cotransfected with (1) AAV expression plasmid containing the clotting factor transgene and tissue-specific promoter, flanked by ITRs, (2) plasmid containing the rep and cap genes, and (3) helper plasmid containing adenovirus genes. (B) Baculovirus/Sf9 insect cell rAAV production: Sf9 cells are coinfected with (1) AAV expression baculovirus containing the clotting factor transgene and tissue-specific promoter, flanked by ITRs, and (2) baculovirus containing the rep and cap genes. (C) Liver-directed AAV gene therapy: rAAV is harvested by freeze-thawing transfected/infected cells, purified, and then injected intravenously. The transgene expression is targeted to hepatocytes using a liver-specific promoter and capsid with strong liver tropism. rAAV binds to a serotype-specific host cell receptor and is internalized by a clathrin-coated dynamin-dependent pathway into the endosomal compartment., , , The rAAV is quickly transported using microtubules to the perinuclear region and undergoes conformational changes that expose regions of its capsid to allow for escape from the endosome and nuclear localization signals for trafficking into the nucleus., , The clotting factor is expressed after AAV uncoats its capsid and converts to a circular double-stranded DNA episome by annealing of plus and minus strands delivered to the same cell or second-strand synthesis using host polymerase., rAAV, recombinant adeno-associated virus; ITR, inverted terminal repeat.
